Increase, Oxidative Stress leads to Activated BMP/TGF-beta pathway
Key event relationship 3282, AOP-Wiki
Upstream event: Increase, Oxidative Stress
Downstream event: Activated BMP/TGF-beta pathway

Part of:
- The AOP framework on ROS-mediated oxidative stress induced vascular disrupting effects (AOP 511)